N-terminal EF-hand calcium-binding protein
KEGG ortholog K23854
Symbol: NECAB

Functional classification:
KEGG Orthology (KO) > Brite Hierarchies > Protein families: signaling and cellular processes > Domain-containing proteins not elsewhere classified
Domain-containing proteins not elsewhere classified > EF-hand domain-containing proteins > Calcium binding proteins

Genes in model organisms:
Homo sapiens (human): NECAB2, NECAB3, NECAB1
Mus musculus (house mouse): Necab2, Necab3, Necab1
Rattus norvegicus (rat): Necab2, Necab3, Necab1
Danio rerio (zebrafish): necab3, necab1, necab2

References:
Sugita S et al. NECABs: a family of neuronal Ca(2+)-binding proteins with an unusual domain structure and a restricted expression pattern. Neuroscience 112:51-63 (2002) doi:10.1016/s0306-4522(02)00063-5
